# BOLL
Organism: Homo sapiens
Identifier: Q8N9W6
Protein name: Protein boule-like

Regulation collected from pathway and interaction resources:
1. Binding partners, no direction known: DAZ1 [HINT, HPRD, SPIKE; PMID 11390979, 12511597, 17145710]; RBFOX2 [HuRI, IntAct; PMID 25416956, 31515488]; TFG [HuRI, IntAct; PMID 25416956]; ZNF385C [HuRI, IntAct; PMID 25416956, 32814053]

Intercellular roles and location: intracellular